HTR3C: pathway-derived functional interactions
Reactome functional interaction network. Organism: Homo sapiens.

- HTR3C is functionally linked, without direction, to [same complex] HTR3A.